plcb3 (ZFIN:ZDB-GENE-030616-594)
GO-CAM causal activity model. Organism: Danio rerio.

Annotated activities:
- plcb3 acts causally upstream of or within negative regulation of calcium ion import [direct assay: PMID 22674805]
- plcb3 acts causally upstream of or within cartilage morphogenesis [mutant phenotype: PMID 9007254]
- plcb3 acts causally upstream of or within negative regulation of vascular permeability [mutant phenotype: PMID 22674805]
- plcb3 acts causally upstream of or within embryonic viscerocranium morphogenesis [mutant phenotype: PMID 17239364]